A logical model


Species
- TNFRSF1A: levels 0-1; fixed. Tumor necrosis factor receptor superfamily member 1A
- TRAF6: levels 0-1. TNF receptor-associated factor 6
- TAK1: levels 0-1. Mitogen-activated protein kinase kinase kinase 7
- IKBKB: levels 0-1. Inhibitor of nuclear factor kappa-B kinase subunit beta
- IkB: symbol NFKBIA; levels 0-1. NF-kappa-B inhibitor alpha
- NFKBIZ: levels 0-1. [1] NF-kappa-B inhibitor zeta  [2] NFKBIZ has been recently identified as a psoriasis susceptibility locus in a genomewide association study and as a downstream target of IL-17 receptor signaling in human keratinocytes.
- NEMO: symbol IKBKG; levels 0-1. NF-kappa-B essential modulator
- NFKB: levels 0-1. Nuclear factor NF-kappa-B p105 subunit
- TNFAIP3: levels 0-1. Tumor necrosis factor alpha-induced protein 3
- P38: levels 0-1. p38/MAPK14: Mitogen-activated protein kinase 14
- ERK1_2: levels 0-1. ERK1/MAPK3: Mitogen-activated protein kinase 3 ERK2/MAPK1: Mitogen-activated protein kinase 1
- JNK: levels 0-1. JNK/MAPK8: Mitogen-activated protein kinase 8
- MNK1: levels 0-1. MAP kinase-interacting serine/threonine-protein kinase 1
- PIK3R1: levels 0-1. PIK3R1: Phosphatidylinositol 3-kinase regulatory subunit alpha
- PDPK1: levels 0-1. PDPK1: 3-phosphoinositide-dependent protein kinase 1
- Akt1/2: symbol AKT; levels 0-1. AKT1: RAC-alpha serine/threonine-protein kinase AKT2: RAC-beta serine/threonine-protein kinase
- PRKCA: levels 0-1. PRKCA: Protein kinase C alpha type
- AP1: levels 0-1. AP-1 transcription factor complex FOS-JUN
- CREB1: levels 0-1. Cyclic AMP-responsive element-binding protein 1
- PLCG1: levels 0-1. PLCG1: 1-phosphatidylinositol 4,5-bisphosphate phosphodiesterase gamma-1
- PRKACA: levels 0-1. PRKACA: cAMP-dependent protein kinase catalytic subunit alpha
- RIPK1: levels 0-1
- TRADD: levels 0-1. Tumor necrosis factor receptor type 1-associated DEATH domain protein
- TRAF2: levels 0-1. TNF receptor-associated factor 2
- FADD: levels 0-1. FAS-associated death domain protein
- CASP8: levels 0-1. Caspase-8
- CFLAR: levels 0-1. CASP8 and FADD-like apoptosis regulator
- IL8: levels 0-1. [1] Interleukin-8  At the same time, calcipotriol normalized the proinflammatory cytokine milieu and decreased interleukin (IL)-17A, IL-17F and IL-8 transcript abundance in lesional psoriatic skin.  PMID: 19623255
- IL6: levels 0-1. [1] TH17 cells require ongoing classic IL-6 receptor signaling to retain transcriptional and functional identity  [2] IL-6 promotes Th2 differentiation and simultaneously inhibits Th1 polarization through two independent molecular mechanisms.
- BAD: levels 0-1. Bcl2-associated agonist of cell death
- BCL2: levels 0-1. [1] Apoptosis regulator Bcl-2  [2] As Bcl‐2 is not incriminated in the epidermal proliferation or apoptotic resistance in psoriasis, the increased epidermal Bcl‐2 expression after calcipotriol therapy may be attributed to restoration of normal basal cell activity because Bcl‐2 expression may control the increased apoptosis induced by the treatment.
- p21: symbol CDKN1A; levels 0-1. [1] Cyclin-dependent kinase inhibitor 1  [2] the functions of p21 depend on its cellular localization. In the nucleus, p21 modulates the activity of transcription factors and serves as a negative cell-cycle regulator, whereas in the cytoplasm it is mainly involved in the regulation of apoptosis, DNA  epair and replication, and cell motility. Besides its role in the control of basal proliferation, p21 also acts to promote the differentiation of keratinocytes.
- CCND1: levels 0-1. G1/S-specific cyclin-D1
- IFNGR: levels 0-1; fixed. Interferon gamma
- STAT1: levels 0-1. Signal transducer and activator of transcription 1-alpha/beta
- IL36: levels 0-1. [1] Interleukin-36 alpha  [2] TNF-α induces IL-36γ in psoriasis lesions, which in turn promote expression of AMP and chemokines recruiting neutrophils and Th17 cells, as well as interfere with terminal differentiation and cornification process of psoriatic epidermis
- IL17R: levels 0-1; fixed. Interleukin-17 Receptor A Interleukin-17 Receptor C
- CEBP: levels 0-1. CCAAT/enhancer-binding protein alpha
- IL19: levels 0-1. [1] Interleukin-19  [2,3] IL-17 also induces IL-19, a member of IL-20 family, which has mitogenic effects on keratinocytes themselves,
- IL22R: levels 0-1; fixed. Interleukin-22
- STAT3: levels 0-1. Signal transducer and activator of transcription 3
- SOCS3: levels 0-1. [1] Suppressor of cytokine signaling 3  [2] SOCS3 and SOCS1 mRNA and protein expression was substantially higher in IFN-γ/TNF-α-activated keratinocytes obtained from psoriatic patients compared with those isolated from healthy donors
- SOCS1: levels 0-1. [1] Suppressor of cytokine signaling 1  [2] SOCS3 and SOCS1 mRNA and protein expression was substantially higher in IFN-γ/TNF-α-activated keratinocytes obtained from psoriatic patients compared with those isolated from healthy donors  [3] The ectopic SOCS1 overexpression determines a reduced production of IFN-γ-dependent genes.  [4] However, the SOCS1 increased levels in psoriatic keratinocytes are not sufficient to completely inhibit the expression of proinflammatory genes.
- SIRT1: levels 0-1. NAD-dependent protein deacetylase sirtuin-1
- AA: levels 0-1. Arachidonic acid
- cPLA2a: levels 0-1. Cytosolic phospholipase A2
- PTGS2: levels 0-1. Prostaglandin G/H synthase 2
- PGE2: levels 0-1. [1] Prostaglandin E2  [2] The proinflammatory properties of PGE2 may be balanced by its potential immunosuppressive effects. PGE2 inhibits T cell proliferation, lymphocyte chemotaxis, and interleukin-1 (IL-1) formation [35], [36], [37].  [3] PG signaling—especially the one mediated by PGE2 and PGI2—seems to be involved in the sustained inflammation that causes the transition to chronic inflammation by acting as “cytokine amplifiers”
- EP2: levels 0-1; fixed. Prostaglandin E2 receptor EP2 subtype
- EP4: levels 0-1; fixed. Prostaglandin E2 receptor EP4 subtype
- PGI2: levels 0-1. prostaglandin I2
- EGR1: levels 0-1. Early growth response protein 1
- ALOX5: levels 0-1. 5-LOX activity is increased when keratinocytes differentiate  Janssen-Timmen, Uwe, et al. "Expression of 5-lipoxygenase in differentiating human skin keratinocytes." Proceedings of the National Academy of Sciences 92.15 (1995): 6966-6970.  he low 5-LOX activity in epidermal keratinocytes indicates that these eicosanoids may be formed through transcellular pathways involving dermally infiltrating neutrophils [102], a consequence of the high concentration of the 12-HETE, a potent chemotactic eicosanoid highly prevalent in psoriatic skin.
- LTB4: levels 0-1. leukotriene B4
- SP1: levels 0-1. Transcription factor Sp1
- ALOX12: levels 0-1. Polyunsaturated fatty acid lipoxygenase ALOX12
- HETE12: levels 0-1
- PPARD: levels 0-1. Peroxisome proliferator-activated receptor delta
- 15-LO: symbol ALOX15; levels 0-1. Polyunsaturated fatty acid lipoxygenase ALOX15
- HETE15: levels 0-1. 15(S)-HETE  15-HETE and 13-HODE may also be present in DAG by incorporation into the PI fraction of the phospholipids and may thereby modulate the DAG induced activation of PKC.
- TRAF3IP2: levels 0-1. [1] E3 ubiquitin ligase TRAF3IP2  [2] We recently identified a novel IL-17A signaling cascade via the specific interaction of Act1 with TRAF4 to mediate MEKK3-dependent ERK5 activation that is critically important for keratinocyte proliferation and tumor formation (Wu et al., 2015).
- KRT1: levels 0-1. Keratin 1
- Filaggrin: symbol FLG; levels 0-1. Filaggrin
- CALML5: levels 0-1. Calmodulin-like protein 5
- CXCL3: levels 0-1. [1]  [2] CXCR3 ligands attract Th1 cells
- IFNG: levels 0-1
- IL12: levels 0-1. Interleukin-12  IL-12 plays a major role in the development of T helper 1 (Th1) cell-mediated immune responses.
- TNFa: levels 0-1. Tumor necrosis factor  Tumor necrosis factor (TNF)-α and IL-1β can amplify Th17 cell differentiation but cannot substitute for TGF-β1 and IL-6.
- IL1B: levels 0-1. Interleukin-1 beta
- CCL2: levels 0-1. [1] Monocyte chemoattractant protein-1 (MCP-1/CCL2)  [2] DC and LC chemotaxis to the skin
- CCL5: levels 0-1. [1] C-C motif chemokine 5  [2] In various types of cells, RANTES production is markedly induced by tumour necrosis factor (TNF)-alpha and interferon (IFN)-gamma in combination.
- CCL20: levels 0-1. C-C motif chemokine 20
- CXCL1: levels 0-1. Growth-regulated alpha protein  Neutrophils chemoattractant
- CXCL2: levels 0-1. C-X-C motif chemokine 2  Monocytes and macrophages
- CXCL5: levels 0-1. C-X-C motif chemokine 5  Neutrophils
- EGFR: levels 0-1. Epidermal growth factor receptor
- VDR: levels 0-1; fixed. Vitamin D3 receptor
- EP2_g: levels 0-1
- EP4_g: levels 0-1
- S100A7: levels 0-1. Protein S100-A7
- S100A8: levels 0-1. Protein S100-A8
- S100A9: levels 0-1. Protein S100-A9
- DEFB4A: levels 0-1. Beta-defensin 4A
- HBEGF: levels 0-1. Proheparin-binding EGF-like growth factor
- CSF3: levels 0-1. Granulocyte colony-stimulating factor
- CCL7: levels 0-1. C-C motif chemokine 7  Attracts monocytes and eosinophils, but not neutrophils
- FOXO3: levels 0-1. Forkhead box protein O3
- IL23: levels 0-1. [1] Interleukin-23   [2] IL-23, the key cytokine in the survival and proliferation of Th17 cells
- EP1: levels 0-1; fixed
- EP3: levels 0-1; fixed

Logical rules
- TRAF6: level 1 if TRAF3IP2; otherwise 0
   inputs: TRAF3IP2 (activates)
- TAK1: level 1 if TRAF6; otherwise 0
   inputs: TRAF6 (activates)
- IKBKB: level 1 if (TAK1 and IKBKG) or (AKT and IKBKG) or (TRAF2 and RIPK1) or not TNFAIP3; otherwise 0
   inputs: TAK1 (activates), NEMO (activates), Akt1/2 (activates), TRAF2 (activates), TNFAIP3 (inhibits), RIPK1 (activates)
- IkB: level 1 if (not IKBKB and NFKB) or VDR; otherwise 0
   inputs: VDR (activates), IKBKB (inhibits), NFKB (activates)
- NFKBIZ: level 1 if IL17R; otherwise 0
   inputs: IL17R (activates)
- NEMO: level 1 if TRAF6 and TAK1; otherwise 0
   inputs: TAK1 (activates), TRAF6 (activates)
- NFKB: level 1 if (IKBKB and not NFKBIA and PRKACA) or (IKBKB and not NFKBIA and PRKACA and not SOCS1); otherwise 0
   inputs: IkB (inhibits), IKBKB (activates), PRKACA (activates), SOCS1 (inhibits)
- TNFAIP3: level 1 if NFKB; otherwise 0
   inputs: NFKB (activates)
- P38: level 1 if PRKCA or IL22R or IFNGR or TAK1 or SOCS1 or SOCS3; otherwise 0
   inputs: TAK1 (activates), IL22R (activates), SOCS3 (activates), IFNGR (activates), SOCS1 (activates), PRKCA (activates)
- ERK1_2: level 1 if (TAK1 or RIPK1 or IL22R or SOCS1 or SOCS3 or EGFR) and not VDR; otherwise 0
   inputs: TAK1 (activates), IL22R (activates), SOCS3 (activates), VDR (inhibits), EGFR (activates), RIPK1 (activates), SOCS1 (activates)
- JNK: level 1 if TAK1 or SOCS3 or IL22R; otherwise 0
   inputs: TAK1 (activates), IL22R (activates), SOCS3 (activates)
- MNK1: level 1 if P38; otherwise 0
   inputs: P38 (activates)
- PIK3R1: level 1 if IL22R or EP4 or EGFR; otherwise 0
   inputs: EP4 (activates), IL22R (activates), EGFR (activates)
- PDPK1: level 1 if PIK3R1; otherwise 0
   inputs: PIK3R1 (activates)
- Akt1/2: level 1 if PDPK1 or (PDPK1 and (SOCS1 or SOCS3)); otherwise 0
   inputs: SOCS3 (activates), PDPK1 (activates), SOCS1 (activates)
- PRKCA: level 1 if PDPK1 or PLCG1; otherwise 0
   inputs: PLCG1 (activates), PDPK1 (activates)
- AP1: level 1 if P38 or ERK1_2 or JNK or AKT; otherwise 0
   inputs: ERK1_2 (activates), JNK (activates), Akt1/2 (activates), P38 (activates)
- CREB1: level 1 if (ERK1_2 and AKT and PRKACA) or (P38 and AKT and PRKACA); otherwise 0
   inputs: ERK1_2 (activates), Akt1/2 (activates), PRKACA (activates), P38 (activates)
- PLCG1: level 1 if IFNGR or VDR or EP3 or EP1; otherwise 0
   inputs: VDR (activates), EP3 (activates), IFNGR (activates), EP1 (activates)
- PRKACA: level 1 if EP2 or EP4 or (EP2 and not EP3) or (EP4 and not EP3); otherwise 0
   inputs: EP4 (activates), EP2 (activates), EP3 (inhibits)
- RIPK1: level 1 if FADD; otherwise 0
   inputs: FADD (activates)
- TRADD: level 1 if TNFRSF1A; otherwise 0
   inputs: TNFRSF1A (activates)
- TRAF2: level 1 if TRADD; otherwise 0
   inputs: TRADD (activates)
- FADD: level 1 if TRADD; otherwise 0
   inputs: TRADD (activates)
- CASP8: level 1 if not CFLAR and not ERK1_2; otherwise 0
   inputs: ERK1_2 (inhibits), FADD (activates), CFLAR (inhibits)
- CFLAR: level 1 if NFKB; otherwise 0
   inputs: NFKB (activates)
- IL8: level 1 if (STAT3 and NFKB) or CREB1; otherwise 0
   inputs: STAT3 (activates), CREB1 (activates), NFKB (activates)
- IL6: level 1 if CREB1 or NFKB or STAT3; otherwise 0
   inputs: SOCS3 (inhibits), STAT3 (activates), CREB1 (activates), CEBP (activates), NFKB (activates)
- BAD: level 1 if not AKT or not ERK1_2; otherwise 0
   inputs: ERK1_2 (inhibits), Akt1/2 (inhibits)
- BCL2: level 1 if (STAT3 or NFKB) and not BAD; otherwise 0
   inputs: STAT3 (activates), BAD (inhibits), NFKB (activates)
- p21: level 1 if CEBP or STAT1 or VDR; otherwise 0
   inputs: STAT1 (activates), VDR (activates), CEBP (activates)
- CCND1: level 1 if (STAT3 or NFKB) and not VDR; otherwise 0
   inputs: STAT3 (activates), VDR (inhibits), NFKB (activates)
- STAT1: level 1 if IFNGR and not VDR; otherwise 0
   inputs: VDR (inhibits), IFNGR (activates)
- IL36: level 1 if NFKB; otherwise 0
   inputs: NFKB (activates)
- CEBP: level 1 if TRAF3IP2; otherwise 0
   inputs: TRAF3IP2 (activates)
- IL19: level 1 if STAT3 and NFKBIZ; otherwise 0
   inputs: NFKBIZ (activates), STAT3 (activates)
- STAT3: level 1 if (IL17R or EGFR or IL22R or not SIRT1) and not VDR; otherwise 0
   inputs: IL22R (activates), IL17R (activates), VDR (inhibits), EGFR (activates), SIRT1 (inhibits)
- SOCS3: level 1 if STAT3; otherwise 0
   inputs: STAT3 (activates)
- SOCS1: level 1 if STAT1; otherwise 0
   inputs: STAT1 (activates)
- SIRT1: level 1 if not STAT1; otherwise 0
   inputs: STAT1 (inhibits)
- AA: level 1 if cPLA2a; otherwise 0
   inputs: cPLA2a (activates)
- cPLA2a: level 1 if (ERK1_2 or P38 or JNK or MNK1 or NFKB) and PRKCA; otherwise 0
   inputs: MNK1 (activates), ERK1_2 (activates), JNK (activates), P38 (activates), NFKB (activates), PRKCA (activates)
- PTGS2: level 1 if NFKB or CEBP; otherwise 0
   inputs: CEBP (activates), NFKB (activates)
- PGE2: level 1 if PTGS2 and AA; otherwise 0
   inputs: AA (activates), PTGS2 (activates)
- PGI2: level 1 if PTGS2 and AA; otherwise 0
   inputs: AA (activates), PTGS2 (activates)
- EGR1: level 1 if ERK1_2 and not VDR; otherwise 0
   inputs: ERK1_2 (activates), VDR (inhibits)
- ALOX5: level 1 if EGR1 and SP1; otherwise 0
   inputs: SP1 (activates), EGR1 (activates)
- LTB4: level 1 if ALOX5 and AA and not HETE15; otherwise 0
   inputs: HETE15 (inhibits), ALOX5 (activates), AA (activates)
- SP1: level 1 if IFNGR; otherwise 0
   inputs: IFNGR (activates)
- ALOX12: level 1 if SP1 and not HETE15; otherwise 0
   inputs: HETE15 (inhibits), SP1 (activates)
- HETE12: level 1 if ALOX12 and AA; otherwise 0
   inputs: AA (activates), ALOX12 (activates)
- PPARD: level 1 if HETE12 or PGI2; otherwise 0
   inputs: HETE12 (activates), PGI2 (activates)
- HETE15: level 1 if ALOX15 and AA; otherwise 0
   inputs: 15-LO (activates), AA (activates)
- TRAF3IP2: level 1 if IL17R; otherwise 0
   inputs: IL17R (activates)
- KRT1: level 1 if not IL22R or VDR; otherwise 0
   inputs: IL22R (inhibits), VDR (activates)
- Filaggrin: level 1 if STAT1 and not ERK1_2 and not P38 and not IL22R and VDR; otherwise 0
   inputs: IL22R (inhibits), STAT1 (activates), ERK1_2 (inhibits), VDR (activates), P38 (inhibits)
- CALML5: level 1 if not IL22R; otherwise 0
   inputs: IL22R (inhibits)
- CXCL3: level 1 if STAT3; otherwise 0
   inputs: STAT3 (activates)
- IFNG: level 1 if STAT1; otherwise 0
   inputs: STAT1 (activates)
- IL12: level 1 if STAT1; otherwise 0
   inputs: STAT1 (activates)
- TNFa: level 1 if CREB1 or EGR1 or NFKB; otherwise 0
   inputs: CREB1 (activates), NFKB (activates), EGR1 (activates)
- IL1B: level 1 if NFKB or STAT1; otherwise 0
   inputs: STAT1 (activates), NFKB (activates)
- CCL2: level 1 if NFKB or STAT1; otherwise 0
   inputs: STAT1 (activates), NFKB (activates)
- CCL5: level 1 if NFKB or STAT1; otherwise 0
   inputs: STAT1 (activates), NFKB (activates)
- CCL20: level 1 if STAT3; otherwise 0
   inputs: STAT3 (activates)
- CXCL1: level 1 if NFKB or STAT3 or CEBP; otherwise 0
   inputs: STAT3 (activates), CEBP (activates), NFKB (activates)
- CXCL2: level 1 if NFKB; otherwise 0
   inputs: NFKB (activates)
- CXCL5: level 1 if STAT3 or CEBP; otherwise 0
   inputs: STAT3 (activates), CEBP (activates)
- EGFR: level 1 if EP2 or IL17R; level 1 if not VDR; otherwise 0
   inputs: EP2 (activates), IL17R (activates), VDR (inhibits)
- EP2_g: level 1 if not STAT3 or SP1; otherwise 0
   inputs: STAT3 (inhibits), SP1 (activates)
- EP4_g: level 1 if NFKB and STAT3; otherwise 0
   inputs: STAT3 (activates), NFKB (activates)
- S100A7: level 1 if AP1; otherwise 0
   inputs: AP1 (activates)
- S100A8: level 1 if STAT3; otherwise 0
   inputs: STAT3 (activates)
- S100A9: level 1 if STAT3; otherwise 0
   inputs: STAT3 (activates)
- DEFB4A: level 1 if NFKB and NFKBIZ; otherwise 0
   inputs: NFKBIZ (activates), NFKB (activates)
- HBEGF: level 1 if NFKB; otherwise 0
   inputs: NFKB (activates)
- CSF3: level 1 if NFKB and NFKBIZ; otherwise 0
   inputs: NFKBIZ (activates), NFKB (activates)
- CCL7: level 1 if SP1; otherwise 0
   inputs: SP1 (activates)
- FOXO3: level 1 if not AKT; otherwise 0
   inputs: Akt1/2 (inhibits)
- IL23: level 1 if NFKB; otherwise 0
   inputs: NFKB (activates)

This is jan29 (GINsim logical model, repository Eirinits/psoKC_model).